Class: transporter

Ligands:
- [3H]estrone-3-sulphate (non-selective; human)

Target: OATP4A1
Family: SLCO family of organic anion transporting polypeptides
Genes: human SLCO4A1; mouse Slco4a1; rat Slco4a1